MNXR168766: reaction in the MetaNetX namespace

Reaction: 3 malonyl-CoA + 12-hydroxyoctadecanoyl-CoA + 3 H(+) = 3 CO2 + 4-hydroxy-6-(13-hydroxy-2-oxononadecyl)pyran-2-one + 4 CoA
Mass and charge balanced.
Compounds:
- malonyl-CoA (MNXM1106093; chebi:57384), C24H33N7O19P3S, charge -5, SMILES CC(C)(COP(=O)([O-])OP(=O)([O-])OC[C@H]1O[C@@H](N2C=NC3=C2N=CN=C3N)[C@H](O)[C@@H]1OP(=O)([O-])[O-])[C@@H](O)C(=O)NCCC(=O)NCCSC(=O)CC(=O)[O-]
- 12-hydroxyoctadecanoyl-CoA (MNXM145719; chebi:84202), C39H66N7O18P3S, charge -4, SMILES CCCCCCC(O)CCCCCCCCCCC(=O)SCCNC(=O)CCNC(=O)[C@H](O)C(C)(C)COP(=O)([O-])OP(=O)([O-])OC[C@H]1O[C@@H](N2C=NC3=C2N=CN=C3N)[C@H](O)[C@@H]1OP(=O)([O-])[O-]
- H(+) (MNXM1; mnx:PROTON), H, charge 1, SMILES [H+]
- CO2 (MNXM13; chebi:16526), CO2, charge 0, SMILES O=C=O
- 4-hydroxy-6-(13-hydroxy-2-oxononadecyl)pyran-2-one (MNXM146951; chebi:85490), C24H40O5, charge 0, SMILES CCCCCCC(O)CCCCCCCCCCC(=O)CC1=CC(O)=CC(=O)O1
- CoA (MNXM727276; chebi:57287), C21H32N7O16P3S, charge -4, SMILES CC(C)(COP(=O)([O-])OP(=O)([O-])OC[C@H]1O[C@@H](N2C=NC3=C2N=CN=C3N)[C@H](O)[C@@H]1OP(=O)([O-])[O-])[C@@H](O)C(=O)NCCC(=O)NCCS

The same reaction in each source database:
- Rhea 45916: 12-hydroxyoctadecanoyl-CoA + 3 malonyl-CoA + 3 H(+) = 4-hydroxy-6-(13-hydroxy-2-oxononadecyl)pyran-2-one + 3 CO2 + 4 CoA
